A compound

Properties:
- Formula: C16H16Cl2N2O3
- Exact mass: 354.0538
- Mol weight: 355.21

The compound described above: WIN56291
KEGG compound C06499
Also called: 5-(3-(2,6-Dichloro-4-(4,5-dihydro-2-oxazolyl)phenoxy)propyl)-3-methylisoxazole

Cross-references:
- PubChem: 8730
- ChEBI: 47732
- PDB-CCD: W91[PDBj]
- J-GLOBAL: J523.595B
